MNXR116033: lysine-tRNA synthetase

Reaction: diphosphate + an L-lysyl-[tRNALys] + AMP = L-lysine + ATP + a tRNALys
Not balanced or not checked.
Compounds:
- diphosphate (MNXM11; chebi:33019), HO7P2, charge -3, SMILES [H]OP(=O)([O-])OP(=O)([O-])[O-]
- an L-lysyl-[tRNALys] (MNXM164671; metacycM:Charged-LYS-tRNAs), C34H48N13O22P3*, charge -1, SMILES [*]OP(=O)([O-])OC[C@H]1O[C@@H](N2C=CC(N)=NC2=O)[C@H](O)[C@@H]1OP(=O)([O-])OC[C@H]1O[C@@H](N2C=CC(N)=NC2=O)[C@H](O)[C@@H]1OP(=O)([O-])OC[C@H]1O[C@@H](N2C=NC3=C(N)N=CN=C32)[C@H](OC(=O)[C@@H]([NH3+])CCCC[NH3+])[C@@H]1O
- AMP (MNXM728294; chebi:456215), C10H12N5O7P, charge -2, SMILES NC1=NC=NC2=C1N=CN2[C@@H]1O[C@H](COP(=O)([O-])[O-])[C@@H](O)[C@H]1O
- L-lysine (MNXM1364268; chebi:32551), C6H15N2O2, charge 1, SMILES [NH3+]CCCC[C@H]([NH3+])C(=O)[O-]
- ATP (MNXM3; chebi:30616), C10H12N5O13P3, charge -4, SMILES NC1=NC=NC2=C1N=CN2[C@@H]1O[C@H](COP(=O)([O-])OP(=O)([O-])OP(=O)([O-])[O-])[C@@H](O)[C@H]1O
- a tRNALys (MNXM90881; metacycM:LYS-tRNAs), C28H34N11O21P3*, charge -3, SMILES [*]OP(=O)([O-])OC[C@H]1O[C@@H](N2C=CC(N)=NC2=O)[C@H](O)[C@@H]1OP(=O)([O-])OC[C@H]1O[C@@H](N2C=CC(N)=NC2=O)[C@H](O)[C@@H]1OP(=O)([O-])OC[C@H]1O[C@@H](N2C=NC3=C(N)N=CN=C32)[C@H](O)[C@@H]1O
EC numbers: 6.1.1.6 (lysine--tRNA ligase)

The same reaction in each source database:
- MetaCyc LYSINE--TRNA-LIGASE-RXN: a tRNALys + L-lysine + ATP => an L-lysyl-[tRNALys] + diphosphate + AMP
- ModelSEED rxn20058 (lysine-tRNA synthetase; L-lysine-transfer RNA ligase; L-lysine:tRNALys ligase (AMP-forming); LYSINE--TRNA-LIGASE-RXN.c; Lysine translase; Lysine--tRNA ligase; Lysyl-tRNA synthetase; lysine translase; lysine-tRNA ligase; lysyl-tRNA synthetase; lysyl-transfer RNA synthetase; lysyl-transfer ribonucleate synthetase): ATP + L-Lysine + LYS-tRNAs = PPi + AMP + H+ + Charged-LYS-tRNAs
- ModelSEED rxn27973 (Lysine--tRNA ligase; L-lysine-transfer RNA ligase; L-lysine:tRNALys ligase (AMP-forming); LYSINE--TRNA-LIGASE-RXN.m; Lysine translase; Lysyl-tRNA synthetase; lysine translase; lysine-tRNA ligase; lysine-tRNA synthetase; lysyl-tRNA synthetase; lysyl-transfer RNA synthetase; lysyl-transfer ribonucleate synthetase): ATP + L-Lysine + LYS-tRNAs = PPi + AMP + H+ + Charged-LYS-tRNAs
- ModelSEED rxn38169 (LYSINE--TRNA-LIGASE-RXN.d; L-lysine-transfer RNA ligase; L-lysine:tRNALys ligase (AMP-forming); Lysine translase; Lysine--tRNA ligase; Lysyl-tRNA synthetase; lysine translase; lysine-tRNA ligase; lysine-tRNA synthetase; lysyl-tRNA synthetase; lysyl-transfer RNA synthetase; lysyl-transfer ribonucleate synthetase): ATP + L-Lysine + LYS-tRNAs = PPi + AMP + H+ + Charged-LYS-tRNAs
